Reaction: 9-cis-epoxycarotenoid 11,12-dioxygenase
KEGG reaction R09682

## Equation
9-cis-Epoxycarotenoid + Oxygen <=> Xanthoxin + 12'-apo-Carotenal

## Compounds
Oxygen (C00007, O2)
Xanthoxin (C13453, C15H22O3)
9-cis-Epoxycarotenoid (C19811, C29H39O2R)
12'-apo-Carotenal (C19812, C14H17OR)

## Substrate-product pairs
Xanthoxin / 9-cis-Epoxycarotenoid (RC00912)
9-cis-Epoxycarotenoid / 12'-apo-Carotenal (RC01690)

## Enzymes
9-cis-epoxycarotenoid dioxygenase (EC 1.13.11.51)

## Orthologs
9-cis-epoxycarotenoid dioxygenase (NCED, K09840): Arabidopsis NCED5, NCED9, NCED3, NCED6, NCED2, NCED4

## Comment
general reaction (see R06952 and R06953)

## Cross-references
RHEA: 23331
